Target: CATSPERE
Organism: Homo sapiens
Identifier: Q5SY80
Protein name: Cation channel sperm-associated auxiliary subunit epsilon

Regulation collected from pathway and interaction resources:
1. FOXP3 (Forkhead box protein P3) regulates transcription of CATSPERE [HTRIdb; PMID 20554955]
2. TRIM28 (Transcription intermediary factor 1-beta) regulates transcription of CATSPERE [PAZAR; PMID 17542650]

Intercellular roles and location: cell surface, plasma membrane transmembrane, transmembrane, transmembrane predicted